# Argonaute siRNA chaperone complex
Organism: Schizosaccharomyces pombe 972h-
Complex Portal accession: CPX-25779
Also called: ARC complex

Chaperone complex required for the assembly of heterochromatin and silencing of reporter genes inserted in the pericentromeric region of chromosomes. Binds double-stranded, rather than single-stranded siRNAs, and loads these molecule onto the RITS complex (CPX-25777).

Properties: arb1 inhibits the endonuclease activity of ago1

Gene Ontology: ARC complex (GO:0033167); siRNA-mediated pericentric heterochromatin formation (GO:0140727); siRNA binding (GO:0035197)

Components:
- ago1 (Protein argonaute, UniProt O74957)
- arb2 (Argonaute-binding protein 2, UniProt Q10271)
- arb1 (Argonaute-binding protein 1, UniProt Q9P7B8)

Evidence: physical interaction evidence used in manual assertion (ECO:0000353); intact:EBI-16146986
References: PMID 31213126, PMID 17310250